Biomass Synthesis in an organism that the file does not name
Subsystem of OptFlux repository model iCM925, a genome-scale metabolic model of an organism that the file does not name. It holds 11 reactions.

1. ATP maintenance requirement (ATPM), EC 3.6.1.15, 3.6.1.3, 3.6.1.5
   atp + h2o → adp + h + pi  (cytoplasm)

2. CARBO
   2.057 udpg + 4.114 udpgal → carbo_met + 6.171 udp  (cytoplasm)

3. biomass
   40 atp + 0.0432 carbo_met + 0.026 dna_met + 40 h2o + 0.1008 peptido_met + 0.076 plipid_met + 0.5284 protein_met + 0.0655 rna_met + 0.1106 teich_met + 0.0495 trace_met → 40 adp + 40 pi  (cytoplasm)

4. DNA
   4.394 atp + 1.12 datp + 0.516 dctp + 0.516 dgtp + 1.12 dttp + 4.394 h2o → 4.394 adp + dna_met + 4.394 pi + 3.242 ppi  (cytoplasm)

5. PEPTIDO
   1.108 26dap-M + 1.108 ala-L + 1.108 alaala + 4.432 atp + 1.108 glu-L + 4.432 h2o + 1.066 uacgam + 1.066 uamr → 4.432 adp + 1.108 ala-D + peptido_met + 4.432 pi + 1.108 udp + 1.108 ump  (cytoplasm)

6. PLIPID
   0.271 pe_CB + 0.342 pg_CB + 0.784 pme_CB → plipid_met  (cytoplasm)

7. POLYGP
   12 h + h2o + 12 pg_CB → 12 12dgr_CB + polygp  (cytoplasm)

8. TECHOIC
   0.129 atp + 0.129 h2o + 0.129 lys-L + 0.518 polygp + 0.129 uacgam → 0.129 adp + 0.129 pi + teich_met + 0.129 udp  (cytoplasm)

9. PROTEIN
   0.808 ala-L + 0.209 arg-L + 0.572 asn-L + 0.494 asp-L + 39.95 atp + 0.115 cys-L + 0.188 gln-L + 0.578 glu-L + 1.127 gly + 39.95 h2o + 0.098 his-L + 0.877 ile-L + 0.79 leu-L + 0.685 lys-L + 0.197 met-L + 0.295 phe-L + 0.282 pro-L + 0.763 ser-L + 0.492 thr-L + 0.04 trp-L + 0.25 tyr-L + 0.633 val-L → 39.95 adp + 39.95 pi + protein_met  (cytoplasm)

10. RNA
   2.419 atp + 0.387 ctp + 0.562 gtp + 1.25 h2o + 0.991 utp → 1.25 adp + 1.25 pi + 3.109 ppi + rna_met  (cytoplasm)

11. TRACE
   0.217 coa + 0.212 fad + 0.365 fmn + 0.251 nad + 0.224 nadp + 0.374 thf → trace_met  (cytoplasm)